(4Z,15Z)-bilirubin IXalpha C8,C12-beta-D-bisglucuronoside + H2O = (4Z,15Z)-bilirubin IXalpha C12-beta-D-glucuronoside + D-glucuronate + H(+)
Rhea reaction RHEA:79239

Left side:
- (4Z,15Z)-bilirubin IXalpha C8,C12-beta-D-bisglucuronoside [(4Z,15Z)-bilirubin IXα C8,C12-β-D-bisglucuronoside(2−)]: CHEBI:229706; formula C45H50N4O18, charge -2; SMILES C=CC1=C(C)/C(=C/c2[nH]c(Cc3[nH]c(/C=C4\NC(=O)C(C)=C4C=C)c(C)c3CCC(=O)O[C@@H]3O[C@H](C(=O)[O-])[C@@H](O)[C@H](O)[C@H]3O)c(CCC(=O)O[C@@H]3O[C@H](C(=O)[O-])[C@@H](O)[C@H](O)[C@H]3O)c2C)NC1=O
- H2O [water]: CHEBI:15377; formula H2O, charge 0; SMILES O
Right side:
- (4Z,15Z)-bilirubin IXalpha C12-beta-D-glucuronoside [(4Z,15Z)-bilirubin IXα C12-β-D-glucuronoside(2−)]: CHEBI:229705; formula C39H42N4O12, charge -2; SMILES C=CC1=C(C)/C(=C/c2[nH]c(Cc3[nH]c(/C=C4\NC(=O)C(C)=C4C=C)c(C)c3CCC(=O)[O-])c(CCC(=O)O[C@@H]3O[C@H](C(=O)[O-])[C@@H](O)[C@H](O)[C@H]3O)c2C)NC1=O
- D-glucuronate [D-glucopyranuronate]: CHEBI:58720; formula C6H9O7, charge -1; SMILES O=C([O-])[C@H]1OC(O)[C@H](O)[C@@H](O)[C@@H]1O
- H(+) [hydron]: CHEBI:15378; formula H, charge 1; SMILES [H+]
Reaction SMILES (left to right): C=CC1=C(C)/C(=C/C2=C(C)C(CCC(=O)O[C@@H]3O[C@H](C(=O)[O-])[C@@H](O)[C@H](O)[C@H]3O)=C(CC3=C(CCC(=O)O[C@@H]4O[C@H](C(=O)[O-])[C@@H](O)[C@H](O)[C@H]4O)C(C)=C(/C=C4\NC(=O)C(C)=C4C=C)N3)N2)NC1=O.[H]O[H]>>C=CC1=C(C)/C(=C/C2=C(C)C(CCC(=O)O[C@@H]3O[C@H](C(=O)[O-])[C@@H](O)[C@H](O)[C@H]3O)=C(CC3=C(CCC(=O)[O-])C(C)=C(/C=C4\NC(=O)C(C)=C4C=C)N3)N2)NC1=O.O=C([O-])[C@H]1OC(O)[C@H](O)[C@@H](O)[C@@H]1O.[H+]
Status: approved, chemically balanced.

Literature: PMID:8845801, PMID:3100303
